hydantoin racemase
Rhea reaction RHEA:46624

Enzyme classification: EC 5.1.99.5, hydantoin racemase
Equation: a D-5-monosubstituted hydantoin = a L-5-monosubstituted hydantoin
Left side:
- a D-5-monosubstituted hydantoin [D-5-monosubstituted hydantoin]: CHEBI:86339; formula C3H3N2O2R, charge 0; SMILES *[C@H]1NC(=O)NC1=O
Right side:
- a L-5-monosubstituted hydantoin [L-5-monosubstituted hydantoin]: CHEBI:86340; formula C3H3N2O2R, charge 0; SMILES *[C@@H]1NC(=O)NC1=O
Reaction SMILES (left to right): *[C@H]1NC(=O)NC1=O>>*[C@@H]1NC(=O)NC1=O
Status: approved, chemically balanced.
Gene Ontology function: GO:0036348 hydantoin racemase activity
Cross-references: KEGG R09704; MetaCyc RXN-9781
General form of 4 reaction(s):
- D-5-[2-(methylsulfanyl)ethyl]hydantoin = L-5-[2-(methysulfanyl)ethyl]hydantoin (RHEA:83951)
- D-5-benzylhydantoin = L-5-benzylhydantoin (RHEA:83991)
- D-5-isopropylhydantoin = L-5-isopropylhydantoin (RHEA:84227)
- D-5-isobutylhydantoin = L-5-isobutylhydantoin (RHEA:84231)

Enzymes curated in Swiss-Prot (3 proteins, 3 organisms):
- Paenarthrobacter aurescens (Arthrobacter aurescens): hyuA, Hydantoin racemase (Q9F466; experimental; PMID:10949312)
- Pseudomonas sp. (strain NS671): hyuE, Hydantoin racemase (Q00924; experimental; PMID:1339422, PMID:1459947)
- Rhizobium meliloti (Ensifer meliloti) (Sinorhizobium meliloti): hyuA, Hydantoin racemase (Q6TMG4; experimental; PMID:14711700)

Literature: PMID:11849938, PMID:14711700, PMID:10949312, PMID:1459947, PMID:15016445, PMID:17132860, PMID:15784981
